Measured equilibrium constants and enthalpies of enzyme-catalysed reactions
2 acetyl-CoA(aq) = CoA(aq) + acetoacetyl-CoA(aq)
  Decker K.; "Die biologischen Reacktionen der aktivierten Acetessigsaeure"; Thesis Muknchen Germany (1955). Method: spectrophotometry. Buffer: Tris and phosphate.
  - K' 6.62E-05, T 298.15 K, pH 9, rating B
  - K' 0.000436, T 298.15 K, pH 8, pMg 0.7, rating B
  - K' 1.56E-05, T 298.15 K, pH 7, rating B
  - K' 6.17E-05, T 298.15 K, pH 8, pMg 1.89, rating B
  - K' 1.85E-05, T 298.15 K, pH 8, rating B
  - K' 1.48E-05, T 298.15 K, pH 6, rating B
2 acetyl-CoA(aq) = CoA(aq) + acetoacetyl-CoA(aq)
  Stern J.R.; Coon M.J.; del Campillo A.; J. Am. Chem. Soc.; 75 1517 (1953). Method: spectrophotometric.
  - K' 2E-05, T 298.15 K, pH 8.1, rating C
2 acetyl-CoA(aq) = CoA(aq) + acetoacetyl-CoA(aq)
  Lynen F.; Ochoa S.; Biochim. Biophys. Acta; 12 299 (1953). Method: spectrophotometry.
  - K' 2E-05, T 298.15 K, pH 8.1, rating C
  - K' 0.0001, T 298.15 K, pH 9, rating C
2 acetyl-CoA(aq) = CoA(aq) + acetoacetyl-CoA(aq)
  Goldman D.S.; J. Biol. Chem.; 208 345 (1954). Method: spectrophotometry. Buffer: diol (0.0001 mol dm-3).
  - K' 6E-05, T 289.15 K, pH 8.5, rating C
  - K' 8.7E-05, T 289.15 K, pH 8.8, rating C

Thermodynamics of the reactions of acetyl-CoA C-acetyltransferase (EC 2.3.1.9), NIST TECRDB.